Reaction: 3 malonyl-CoA (MNXM1106093) + 3-methylbutanoyl-CoA (MNXM1363975) + 3 H(+) (MNXM1) = 3 CO2 (MNXM13) + phlorisovalerophenone (MNXM3485) + 4 CoA (MNXM727276)
Mass and charge balanced.
Compounds:
- malonyl-CoA (MNXM1106093; chebi:57384), C24H33N7O19P3S, charge -5, SMILES CC(C)(COP(=O)([O-])OP(=O)([O-])OC[C@H]1O[C@@H](N2C=NC3=C2N=CN=C3N)[C@H](O)[C@@H]1OP(=O)([O-])[O-])[C@@H](O)C(=O)NCCC(=O)NCCSC(=O)CC(=O)[O-]
- 3-methylbutanoyl-CoA (MNXM1363975; chebi:57345), C26H40N7O17P3S, charge -4, SMILES CC(C)CC(=O)SCCNC(=O)CCNC(=O)[C@H](O)C(C)(C)COP(=O)([O-])OP(=O)([O-])OC[C@H]1O[C@@H](N2C=NC3=C2N=CN=C3N)[C@H](O)[C@@H]1OP(=O)([O-])[O-]
- H(+) (MNXM1; mnx:PROTON), H, charge 1, SMILES [H+]
- CO2 (MNXM13; chebi:16526), CO2, charge 0, SMILES O=C=O
- phlorisovalerophenone (MNXM3485; chebi:15951), C11H14O4, charge 0, SMILES CC(C)CC(=O)C1=C(O)C=C(O)C=C1O
- CoA (MNXM727276; chebi:57287), C21H32N7O16P3S, charge -4, SMILES CC(C)(COP(=O)([O-])OP(=O)([O-])OC[C@H]1O[C@@H](N2C=NC3=C2N=CN=C3N)[C@H](O)[C@@H]1OP(=O)([O-])[O-])[C@@H](O)C(=O)NCCC(=O)NCCS

The same reaction in each source database:
- KEGG: 3-Methylbutanoyl-CoA + 3 Malonyl-CoA <=> 4 CoA + 3 CO2 + Phlorisovalerophenone
- MetaCyc: 3-methylbutanoyl-CoA + 3 malonyl-CoA + 3 H+ => phlorisovalerophenone + 3 CO2 + 4 coenzyme A
- Rhea: 3-methylbutanoyl-CoA + 3 malonyl-CoA + 3 H(+) = phlorisovalerophenone + 3 CO2 + 4 CoA
- ModelSEED: 3 H+ + 3 Malonyl-CoA + Isovaleryl-CoA = 4 CoA + 3 CO2 + 3-Methyl-1-(2,4,6-trihydroxyphenyl)butan-1-one

Names: isovaleryl-CoA:malonyl-CoA acyltransferase; Isovaleryl-CoA:malonyl-CoA acyltransferase; 3-methyl-1-(trihydroxyphenyl)butan-1-one synthase; R05331; phloroisovalerophenone synthase; valerophenone synthase
EC numbers: 2.3.1.156 (phloroisovalerophenone synthase)
Source identifiers: KEGG R05331, MetaCyc 2.3.1.156-RXN, Rhea 23572, ModelSEED rxn03637
MetaNetX MNXR109489
